Relations between molecules in a Homo sapiens pathway from HumanCyc.
These relations were computed from reaction records, so a cited paper may support only one of the underlying steps.

- L-serine zwitterion is consumed under control of SDSL [PMID 18342636].
- L-serine zwitterion is used to produce 2-aminoacrylate.
- 2-aminoacrylate is used to produce 2-iminopropanoate.
- 2-iminopropanoate is used to produce ammonium, pyruvate.
- SDSL controls production of 2-aminoacrylate [PMID 15689518, 18342636, 23386433, 25620221].

Genes (1): SDSL
Small molecules (5): 2-aminoacrylate; 2-iminopropanoate; L-serine zwitterion; ammonium; pyruvate

Pathway: L-serine degradation